A biochemical reaction

Equation
Benzo[a]pyrene + NADPH + Oxygen + H+ <=> Benzo[a]pyrene-9,10-oxide + NADP+ + H2O

Compounds
H2O (C00001, H2O)
NADPH (C00005, C21H30N7O17P3)
NADP+ (C00006, C21H29N7O17P3)
Oxygen (C00007, O2)
H+ (C00080, H)
Benzo[a]pyrene (C07535, C20H12)
Benzo[a]pyrene-9,10-oxide (C14849, C20H12O)

Substrate-product pairs
NADPH / NADP+ (RC00001)
Benzo[a]pyrene / Benzo[a]pyrene-9,10-oxide (RC01445)

Pathways
Metabolism of xenobiotics by cytochrome P450 (map00980)

Name of this reaction: benzpyrene,NADPH:oxygen oxidoreductase (RH-hydroxylating or -epoxidizing)
KEGG reaction R07079

Enzymes
unspecific monooxygenase (EC 1.14.14.1)
(EC 1.14.14.-)

Orthologs
cytochrome P450 family 1 subfamily A1 (CYP1A1, K07408): human CYP1A1
cytochrome P450 family 1 subfamily B1 (CYP1B1, K07410): human CYP1B1
cytochrome P450 family 3 subfamily A4 (CYP3A4, K17689): human CYP3A4
cytochrome P450 family 2 subfamily C9 (CYP2C9, K17719): human CYP2C9

Comment
CYP1A1, CYP1B1, CYP2C9, CYP3A4
